# Membrane Trafficking (part 1 of 3)
KEGG BRITE hierarchy ko04131

Exocytosis:
Calcium ion-dependent exocytosis
  Synaptotagmins
    K15290 SYT1; synaptotagmin-1
    K19902 SYT2; synaptotagmin-2
    K19903 SYT3; synaptotagmin-3
    K19904 SYT4; synaptotagmin-4
    K19905 SYT5; synaptotagmin-5
    K19906 SYT6; synaptotagmin-6
    K19907 SYT7; synaptotagmin-7
    K19908 SYT8; synaptotagmin-8
    K19909 SYT9; synaptotagmin-9
    K19910 SYT10; synaptotagmin-10
    K19911 SYT11; synaptotagmin-11
    K19912 SYT12; synaptotagmin-12
    K19913 SYT13; synaptotagmin-13
    K19328 SYT14_16; synaptotagmin-14/16
    K19914 SYT15; synaptotagmin-15
    K19915 SYT17; synaptotagmin-17
    K17598 SYTL; synaptotagmin-like protein
  Septins
    K16942 SEPT2; septin 2
    K16943 SEPT4; septin 4
    K04557 SEPT5, PNUTL1, CDCREL1; septin 5
    K16944 SEPT7, CDC3; septin 7
  DOC-2 proteins
    K19916 DOC2A; double C2-like domain-containing protein alpha
    K19917 DOC2B; double C2-like domain-containing protein beta
    K19918 DOC2G; double C2-like domain-containing protein gamma
  Acrosomal exocytosis proteins
    K01317 ACR; acrosin [EC:3.4.21.10]
    K07966 B4GALT1; beta-1,4-galactosyltransferase 1 [EC:2.4.1.22 2.4.1.90 2.4.1.38 2.4.1.-]
    K19919 CRISP1_2_3; cysteine-rich secretory protein 1/2/3
    K19920 EQTN; equatorin
    K05193 GLRA1; glycine receptor alpha-1
    K05196 GLRB; glycine receptor beta
    K08671 PCSK4; proprotein convertase subtilisin/kexin type 4 [EC:3.4.21.-]
    K06276 PDPK1; 3-phosphoinositide dependent protein kinase-1 [EC:2.7.11.1]
    K19921 PKDREJ; polycystic kidney disease and receptor for egg jelly-related protein
    K15291 RIMS1, RIM1; regulating synaptic membrane exocytosis protein 1
    K15297 RIMS2, RIM2; regulating synaptic membrane exocytosis protein 2
    K15298 RIMS3, RIM3; regulating synaptic membrane exocytosis protein 3
    K15299 RIMS4, RIM4; regulating synaptic membrane exocytosis protein 4
    K19922 TSPOAP1, BZRAP1, RIMBP1; peripheral-type benzodiazepine receptor-associated protein 1
    K26225 RIMBP3; RIMS-binding protein 3
    K06257 SDC1, CD138; syndecan 1
    K19923 SPESP1; sperm equatorial segment protein 1
    K19924 SPINK13; serine protease inhibitor Kazal-type 13
    K19925 TNP2; nuclear transition protein 2
    K12013 TRIM36; tripartite motif-containing protein 36 [EC:2.3.2.27]
    K19926 ZP1; zona pellucida sperm-binding protein 1
    K19927 ZP2; zona pellucida sperm-binding protein 2
    K19928 ZP3; zona pellucida sperm-binding protein 3
  Phospholipases
    K14621 PLB1, PLB; phospholipase B1, membrane-associated [EC:3.1.1.4 3.1.1.5]
    K05858 PLCB; phosphatidylinositol phospholipase C, beta [EC:3.1.4.11]
    K05857 PLCD; phosphatidylinositol phospholipase C, delta [EC:3.1.4.11]
    K05860 PLCE; phosphatidylinositol phospholipase C, epsilon [EC:3.1.4.11]
    K01116 PLCG1; phosphatidylinositol phospholipase C, gamma-1 [EC:3.1.4.11]
    K05859 PLCG2; phosphatidylinositol phospholipase C, gamma-2 [EC:3.1.4.11]
    K05861 PLCZ; phosphatidylinositol phospholipase C, zeta [EC:3.1.4.11]
    K19006 PLCH; phosphatidylinositol phospholipase C, eta [EC:3.1.4.11]
    K01115 PLD1_2; phospholipase D1/2 [EC:3.1.4.4]
    K16860 PLD3_4; phospholipase D3/4 [EC:3.1.4.4]
  Kinases and associated proteins
    K02090 CDK5; cyclin-dependent kinase 5 [EC:2.7.11.22]
    K11716 CDK5R1; cyclin-dependent kinase 5 activator 1
    K19929 CDK5R2; cyclin-dependent kinase 5 activator 2
    K00889 PIP5K; 1-phosphatidylinositol-4-phosphate 5-kinase [EC:2.7.1.68]
    K08844 LRRK2; leucine-rich repeat kinase 2 [EC:2.7.11.1]
    K05703 FYN; tyrosine-protein kinase Fyn [EC:2.7.10.2]
    K05704 SRC; tyrosine-protein kinase Src [EC:2.7.10.2]
    K19930 SRCIN1, SNIP; SRC kinase signaling inhibitor 1
    K05705 YES1; tyrosine-protein kinase Yes [EC:2.7.10.2]
    K05854 LYN; tyrosine-protein kinase Lyn [EC:2.7.10.2]
    K21442 ANKRD54; ankyrin repeat domain-containing protein 54
    K08891 FGR, SRC2; tyrosine-protein kinase Fgr [EC:2.7.10.2]
    K08893 HCK; hemopoietic cell kinase [EC:2.7.10.2]
    K17511 YRK; proto-oncogene tyrosine-protein kinase YRK [EC:2.7.10.2]
    K06103 CASK; calcium/calmodulin-dependent serine protein kinase [EC:2.7.11.1]
    K21952 CASKIN, ANKS5; CASK-interacting protein
    K08796 BRSK; BR serine/threonine kinase [EC:2.7.11.1]
    K04409 PAK1; p21-activated kinase 1 [EC:2.7.11.1]
    K08838 STK24_25_MST4; serine/threonine-protein kinase 24/25/MST4 [EC:2.7.11.1]
    K00940 ndk, NME; nucleoside-diphosphate kinase [EC:2.7.4.6]
    K19852 KIN1_2; serine/threonine protein kinase KIN1/2 [EC:2.7.11.1]
  Others
    K04531 APBA1, X11; amyloid beta A4 precursor protein-binding family A member 1
    K04528 SNCA; alpha-synuclein
    K04647 HAP1; huntingtin-associated protein 1
    K19931 LIN7; protein lin-7
    K19932 NCS1; neuronal calcium sensor
    K07377 NRXN; neurexin
    K07378 NLGN; neuroligin
    K16882 PCLO; protein piccolo
    K27927 BSN; protein bassoon
    K17093 ANXA4; annexin A4
    K19933 CADPS; calcium-dependent secretion activator
    K05170 IL1RAPL, IL1R8_9; interleukin 1 receptor accessory protein-like
    K19934 SDF4; calcium-binding protein
    K19935 SYCN; syncollin
    K10649 TRIM9_67; tripartite motif-containing protein 9/67
    K19936 VSNL1; visinin-like protein 1
    K23531 CABP1_2_4_5; calcium-binding protein 1/2/4/5
    K23864 PNKD; paroxysmal nonkinesiogenic dyskinesia protein
Small GTPases and associated proteins
  Rab GTPases
    K07882 RAB3A; Ras-related protein Rab-3A
    K06108 RAB3B; Ras-related protein Rab-3B
    K07883 RAB3C; Ras-related protein Rab-3C
    K07884 RAB3D; Ras-related protein Rab-3D
    K07901 RAB8A, MEL; Ras-related protein Rab-8A
    K07902 RAB8B; Ras-related protein Rab-8B
    K07903 RAB10; Ras-related protein Rab-10
    K07907 RAB12; Ras-related protein Rab-12
    K07913 RAB26; Ras-related protein Rab-26
    K07885 RAB27A; Ras-related protein Rab-27A
    K07886 RAB27B; Ras-related protein Rab-27B
    K07914 RAB37; Ras-related protein Rab-37
  Rab associated proteins
    K16779 RAB3IP, RABIN8; Rab-3A-interacting protein
    K18270 RAB3GAP1; Rab3 GTPase-activating protein catalytic subunit
    K19937 RAB3GAP2; Rab3 GTPase-activating protein non-catalytic subunit
    K19938 RPH3A; rabphilin-3A
    K19939 RPH3AL; Rab effector Noc2
    K05699 ACTN1_4; actinin alpha 1/4
    K21073 ACTN2_3; actinin alpha 2/3
    K02183 CALM; calmodulin
    K19940 SEC2; Rab guanine nucleotide exchange factor SEC2
    K19941 SYN; synapsin
    K17598 SYTL; synaptotagmin-like protein
    K15292 STXBP1, MUNC18-1; syntaxin-binding protein 1
    K08518 STXBP5, SRO7_77; syntaxin-binding protein 5
    K08509 SNAP29; synaptosomal-associated protein 29
    K15291 RIMS1, RIM1; regulating synaptic membrane exocytosis protein 1
    K15297 RIMS2, RIM2; regulating synaptic membrane exocytosis protein 2
    K26226 PPFIA; liprin-alpha
    K27096 PPFIBP; liprin-beta
    K19952 RABIF, MSS4, DSS4; guanine nucleotide exchange factor
    K19942 GAS8, DRC4; dynein regulatory complex subunit 4
    K19943 ZWINT; ZW10 interactor
    K01099 INPP5B_F; inositol polyphosphate 5-phosphatase INPP5B/F [EC:3.1.3.36]
    K18341 TBC1D1; TBC1 domain family member 1
    K17902 TBC1D4, AS160; TBC1 domain family member 4
    K19953 GRTP1, TBC1D6, MSB3_4; TBC1 domain family member 6
    K19951 TBC1D8_9; TBC1 domain family member 8/9
    K19944 TBC1D10; TBC1 domain family member 10
    K19945 TBC1D17; TBC1 domain family member 17
    K24798 TBC1D21; TBC1 domain family member 21
    K24800 TBC1D30; TBC1 domain family member 30
    K19946 OPTN, FIP2; optineurin
    K19947 MICAL; F-actin monooxygenase [EC:1.14.13.225]
    K19948 MICALL1; MICAL-like protein 1
    K21068 MICALL2, JRAB; MICAL-like protein 2
    K25572 EHBP1; EH domain-binding protein 1
    K25573 EHBP1L1; EH domain-binding protein 1-like protein 1
    K13342 PEX5, PXR1; peroxin-5
    K19949 OTOF; otoferlin
    K06094 LLGL; lethal(2) giant larvae protein
    K23460 CHM, CHML; Rab proteins geranylgeranyltransferase component A
    K14050 RABGGTA; geranylgeranyl transferase type-2 subunit alpha [EC:2.5.1.60]
    K05956 RABGGTB; geranylgeranyl transferase type-2 subunit beta [EC:2.5.1.60]
    K22235 MLPH; melanophilin
    K22236 EXPH5; exophilin-5
    K22237 MYRIP; Rab effector MyRIP
    K24155 DMXL, DMX, RAV1; rabconnectin-3a
    K26162 MADD; MAP kinase-activating death domain protein
  Rho GTPases
    K04393 CDC42; cell division control protein 42
    K04392 RAC1; Ras-related C3 botulinum toxin substrate 1
    K07857 RHOC; Ras homolog gene family, member C
    K07872 RHOF, RIF; Ras homolog gene family, member F
    K07864 RHOJ, TCL; Ras homolog gene family, member J
    K07194 RHOQ, TC10; Ras homolog gene family, member Q
    K07865 RHOU, WRCH1; Ras homolog gene family, member U
    K07866 RHOV, WRCH2; Ras homolog gene family, member V
  Other small GTPases and associated proteins
    K02833 HRAS; GTPase HRas
    K07828 NRAS; GTPase NRas
    K17200 ARL14, ARF7; ADP-ribosylation factor-like protein 14
    K29162 ARL14EP, ARF7EP; ARL14 effector protein
    K25778 ZDHHC9; palmitoyltransferase ZDHHC9 [EC:2.3.1.225]
    K25777 GOLGA7, GCP16; Golgin subfamily A member 7
Tethering complex
  Exocyst complex
    K19983 EXOC1, SEC3; exocyst complex component 1
    K17637 EXOC2, SEC5; exocyst complex component 2
    K06110 EXOC3, SEC6; exocyst complex component 3
    K06111 EXOC4, SEC8; exocyst complex component 4
    K19984 EXOC5, SEC10; exocyst complex component 5
    K19985 EXOC6, SEC15; exocyst complex component 6
    K07195 EXOC7, EXO70; exocyst complex component 7
    K19986 EXOC8, SEC84; exocyst complex component 8
  Exocyst complex assembly proteins
    K19987 EXOC3L1; exocyst complex component 3-like protein
    K19988 EXOC3L2; exocyst complex component 3-like protein 2
    K19989 TNFAIP2, EXOC3L3; tumor necrosis factor alpha-induced protein 2
    K06491 NCAM, CD56; neural cell adhesion molecule
    K07834 RALA; Ras-related protein Ral-A
    K07835 RALB; Ras-related protein Ral-B
    K25768 RALGAPA; Ral GTPase-activating protein subunit alpha
    K25769 RALGAPB; Ral GTPase-activating protein subunit beta
    K10881 SHFM1, DSS1, RPN15; 26 proteasome complex subunit DSS1
    K17945 TPM1_2; tropomyosin, fungi type
Others
  Exomer complex
    K19877 CHS5; chitin biosynthesis protein CHS5
    K19880 CHS6, BCH2; Chs5-Arf1p-binding protein CHS6/BCH2
    K19881 BUD7, BCH1; Chs5-Arf1p-binding protein BUD7/BCH1
  ER-PM contacts associated proteins
    K24964 BLTP1, CSF1; Bridge-like lipid transfer protein family member 1
    K29084 LTAP1; lipid transport auxiliary protein 1
    K28063 ESYT, TCB, SYT; extended synaptotagmin
    K20464 OSBPL5, ORP5; oxysterol-binding protein-related protein 5
    K26240 C2CD2L, C2CD2, TMEM24; phospholipid transfer protein
    K16056 ORAI1; calcium release-activated calcium channel protein 1
    K16057 ORAI2; calcium release-activated calcium channel protein 2
    K16058 ORAI3; calcium release-activated calcium channel protein 3
    K16059 STIM1; stromal interaction molecule 1
    K29085 SCS2_22; vesicle-associated membrane protein-associated protein
  Others
    K19990 CHGA; chromogranin-A
    K19991 CHGB; chromogranin-B
    K16072 ERC1, CAST2, ELKS; ELKS/RAB6-interacting/CAST family member 1
    K19878 ERC2, CAST; ELKS/RAB6-interacting/CAST family member 2
    K04592 ADGRL1, LPHN1; adhesion G protein-coupled receptor L1
    K19992 MSO1; protein MSO1
    K12481 RBSN, ZFYVE20; rabenosyn-5
    K19993 PLEK; pleckstrin
    K19994 PRAM1; PML-RARA-regulated adapter molecule 1
    K19995 SCAMP; secretory carrier-associated membrane protein
    K19996 SFH5; phosphatidylinositol transfer protein SFH5
    K14737 STEAP1; metalloreductase STEAP1 [EC:1.16.1.-]
    K14738 STEAP2; metalloreductase STEAP2 [EC:1.16.1.-]
    K10142 STEAP3, TSAP6; metalloreductase STEAP3 [EC:1.16.1.-]
    K19876 STEAP4; metalloreductase STEAP4 [EC:1.16.1.-]
    K12036 TRIM72; tripartite motif-containing protein 72

SNARE:
Syntaxin (Qa)
  Stx-PM
    K04560 STX1A; syntaxin 1A
    K08486 STX1B_2_3; syntaxin 1B/2/3
    K13502 STX4; syntaxin 4
    K08487 STX11; syntaxin 11
  Stx-Endo
    K08488 STX7; syntaxin 7
    K21155 VAM3; syntaxin VAM3
    K13813 STX12, STX13; syntaxin 12/13
    K13814 TSNARE1; t-SNARE domain-containing protein 1
  Stx-TGN / EE
    K08489 STX16; syntaxin 16
  Stx-cisGolgi
    K08490 STX5; syntaxin 5
  Stx-sER
    K08491 STX17; syntaxin 17
  Stx-rER
    K08492 STX18; syntaxin 18
SNAP-25[N] (Qb)
  Vti1
    K08493 VTI1; vesicle transport through interaction with t-SNAREs 1
  NPSN
    K08494 NSPN; novel plant SNARE
  Gos1 (Gos28)
    K08495 GOSR1, GOS1; Golgi SNAP receptor complex member 1
  Bos1 / Membrin
    K08496 GOSR2, BOS1; Golgi SNAP receptor complex member 2
  Sec20
    K08497 SEC20; protein transport protein SEC20
SNAP-25[C] (Qc)
  STX6
    K08498 STX6; syntaxin 6
    K08499 TLG1; member of the syntaxin family of t-SNAREs
    K08500 SYP6; syntaxin of plants SYP6
  STX8
    K08501 STX8; syntaxin 8
    K08502 VAM7; regulator of vacuolar morphogenesis
    K08503 SYP5; syntaxin of plants SYP5
  STX10
    K23937 STX10; syntaxin 10
  Bet1
    K08504 BET1; blocked early in transport 1
  Sft1
    K08505 SFT1; protein transport protein SFT1
  Syp7
    K08506 SYP7; syntaxin of plants SYP7
  Use1
    K08507 USE1; unconventional SNARE in the endoplasmic reticulum protein 1
SNAP-25 (Qb,c)
  SNAP-23
    K08508 SNAP23; synaptosomal-associated protein 23
  SNAP-25
    K18211 SNAP25; synaptosomal-associated protein 25
    K19950 SEC9; protein transport protein SEC9
  SNAP-29
    K08509 SNAP29; synaptosomal-associated protein 29
  SNAP-47
    K18212 SNAP47; synaptosomal-associated protein 47
VAMP, Ykt6, Sec22 (R)
  VAMP
    K08510 VAMP1; vesicle-associated membrane protein 1
    K13504 VAMP2; vesicle-associated membrane protein 2
    K13505 VAMP3; vesicle-associated membrane protein 3
    K08513 VAMP4; vesicle-associated membrane protein 4
    K08514 VAMP5; vesicle-associated membrane protein 5
    K08515 VAMP7; vesicle-associated membrane protein 7
    K08512 VAMP8; vesicle-associated membrane protein 8
    K08564 NYV1; vacuolar v-SNARE NYV1
  Ykt6
    K08516 YKT6; synaptobrevin homolog YKT6
  Sec22
    K08517 SEC22; vesicle transport protein SEC22
  Tomosyn
    K08518 STXBP5, SRO7_77; syntaxin-binding protein 5
    K08519 STXBP6; syntaxin-binding protein 6
  Putative SNAREs
    K08520 SEC22A_C; SEC22 vesicle trafficking protein A/C
SNARE associated proteins
  Syntaxin-binding proteins
    K15292 STXBP1, MUNC18-1; syntaxin-binding protein 1
    K15300 STXBP2, MUNC18-2; syntaxin-binding protein 2
    K15301 STXBP3, MUNC18-3; syntaxin-binding protein 3
    K15293 UNC13A_B_C, MUNC13; protein unc-13 A/B/C
    K19728 UNC13D, MUNC13; protein unc-13 D
    K19998 SCFD1, SLY1; sec1 family domain-containing protein 1
    K19999 LGI3; leucine-rich repeat LGI family member 3
    K15294 CPLX1_2; complexin-1/2
    K15295 CPLX3_4; complexin-3/4
    K26808 TXLN; taxilin
    K28598 SNPH; syntaphilin
    K28599 SYBU; syntabulin
  Palmitoyltransferases
    K20028 ZDHHC2_15_20; palmitoyltransferase ZDHHC2/15/20 [EC:2.3.1.225]
    K20029 ZDHHC3_7_25; palmitoyltransferase ZDHHC3/7/25 [EC:2.3.1.225]
    K20003 ZDHHC4, SWF1; palmitoyltransferase ZDHHC4 [EC:2.3.1.225]
    K20032 ZDHHC13_17, HIP14; palmitoyltransferase ZDHHC13/17 [EC:2.3.1.225]
  Others
    K20002 SNAPIN, BLOC1S7; SNARE-associated protein Snapin
    K20004 TMEM27; collectrin
    K06027 NSF, SEC18; vesicle-fusing ATPase [EC:3.6.4.6]
    K15296 NAPA, SNAPA, SEC17; alpha-soluble NSF attachment protein
    K26120 NAPB, SNAPB; beta-soluble NSF attachment protein
    K21198 NAPG, SNAPG; gamma-soluble NSF attachment protein
    K14971 NCOA6, ASC2; nuclear receptor coactivator 6
    K20041 GAP43; neuromodulin
    K11828 DLG4, PSD95; discs large protein 4
    K17919 SNX4; sorting nexin-4
    K21996 SNX41_42; sorting nexin-41/42
    K15620 GOLPH3, GPP34; Golgi phosphoprotein 3
    K23282 PLEKHM1; pleckstrin homology domain-containing family M member 1
    K22990 TOR1; torsin-1
    K23283 RUSC1, NESCA; RUN and SH3 domain-containing protein 1
    K13525 VCP, CDC48; transitional endoplasmic reticulum ATPase
    K14012 NSFL1C, UBX1, SHP1; UBX domain-containing protein 1
    K24347 UBXN2B; UBX domain-containing protein 2B
    K28145 SYP; synaptophysin
    K27407 VTS1; RNA-binding protein VTS1

Endocytosis:
Clathrin-mediated endocytosis
  Clathrin
    K04644 CLTA, LCA; clathrin light chain A
    K04645 CLTB, LCB; clathrin light chain B
    K04646 CLTC; clathrin heavy chain
  Dynamin
    K01528 DNM1_3; dynamin 1/3 [EC:3.6.5.5]
    K23484 DNM2; dynamin 2 [EC:3.6.5.5]
    K17065 DNM1L, DNM1; dynamin 1-like protein [EC:3.6.5.5]
    K27686 DL1; phragmoplastin DRP1 [EC:3.6.5.-]
  AP-2 complex
    K11824 AP2A; AP-2 complex subunit alpha
    K11825 AP2B1; AP-2 complex subunit beta-1
    K11826 AP2M1; AP-2 complex subunit mu-1
    K11827 AP2S1; AP-2 complex subunit sigma-1
  Other core components
    K20042 FCHO; F-BAR domain only protein
    K12471 EPN; epsin
    K12472 EPS15; epidermal growth factor receptor substrate 15
    K12470 SH3KBP1, CIN85; SH3 domain-containing kinase-binding protein 1
    K20043 SNAP91, AP180, CALM; clathrin coat assembly protein AP180
    K20044 PICALM; phosphatidylinositol-binding clathrin assembly protein
    K20045 ITSN; intersectin
    K12562 AMPH; amphiphysin
    K17923 SNX9_18_33; sorting nexin-9/18/33
    K20046 SLA1; actin cytoskeleton-regulatory complex protein SLA1
    K20047 PAN1; actin cytoskeleton-regulatory complex protein PAN1
    K20048 END3; actin cytoskeleton-regulatory complex protein END3
    K09526 DNAJC6; DnaJ homolog subfamily C member 6
    K08855 GAK; cyclin G-associated kinase [EC:2.7.11.1]
    K03283 HSPA1_6_8; heat shock 70kDa protein 1/6/8
    K26598 HSPA2; heat shock 70kDa protein 2
  Low-density lipoprotein receptor (LDLR) family proteins
    K12473 LDLR; low-density lipoprotein receptor
    K04550 LRP1, CD91; low-density lipoprotein receptor-related protein 1 (alpha-2-macroglobulin receptor)
    K20049 LRP1B; low-density lipoprotein receptor-related protein 1B
    K06233 LRP2; low density lipoprotein-related protein 2
    K20050 LRP3_10_12; low-density lipoprotein receptor-related protein 3/10/12
    K20051 LRP4, MEGF7; low-density lipoprotein receptor-related protein 4
    K03068 LRP5_6; low density lipoprotein receptor-related protein 5/6
    K20052 LRP8, APOER2; low-density lipoprotein receptor-related protein 8
    K20053 VLDLR; very low-density lipoprotein receptor
  LDLR adaptor proteins
    K12474 LDLRAP1, ARH; low density lipoprotein receptor adapter protein 1
    K20054 DAB1; disabled homolog 1
    K12475 DAB2; disabled homolog 2
    K06057 NUMBL; numb
    K04529 APBB1, FE65; amyloid beta A4 precursor protein-binding family B member 1
    K04531 APBA1, X11; amyloid beta A4 precursor protein-binding family A member 1
    K20055 APBA2, X11L; amyloid beta A4 precursor protein-binding family A member 2
    K04434 MAPK8IP1, JIP1; mitogen-activated protein kinase 8 interacting protein 1
    K04435 MAPK8IP2, JIP2; mitogen-activated protein kinase 8 interacting protein 2
    K00889 PIP5K; 1-phosphatidylinositol-4-phosphate 5-kinase [EC:2.7.1.68]
    K11828 DLG4, PSD95; discs large protein 4
    K20056 GIPC, SEMCAP; PDZ domain-containing protein GIPC
    K20057 SYNJ2BP, OMP25; synaptojanin-2-binding protein
    K20058 ITGB1BP1; integrin beta-1-binding protein 1
    K16513 NOS1AP, CAPON; carboxyl-terminal PDZ ligand of neuronal nitric oxide synthase protein
    K29144 PID1; PTB-containing, cubilin and LRP1-interacting protein
  GPCR adaptor proteins
    K04439 ARRB; beta-arrestin
    K20059 LDB19, ART1; arrestin-related trafficking adapter 1
    K20060 ECM21, CSR2, ART2_8; arrestin-related trafficking adapter 2/8
    K20061 ALY1_2, ART3_6; arrestin-related trafficking adapter 3/6
    K20062 ART4_5_7; arrestin-related trafficking adapter 4/5/7
    K20063 RIM8, ART9; arrestin-related trafficking adapter 9
  Receptor tyrosine kinase (RTK) adaptor proteins
    K04364 GRB2; growth factor receptor-bound protein 2
    K20064 GRB10; growth factor receptor-bound protein 10
    K24156 GFRAL; GDNF family receptor alpha-like
  Inositol 5-phosphatases
    K01099 INPP5B_F; inositol polyphosphate 5-phosphatase INPP5B/F [EC:3.1.3.36]
    K20279 SYNJ; synaptojanin [EC:3.1.3.36]
    K15909 SHIP2, INPPL1; phosphatidylinositol-3,4,5-trisphosphate 5-phosphatase 2 [EC:3.1.3.86]
  Kinases
    K08853 AAK; AP2-associated kinase [EC:2.7.11.1]
    K05704 SRC; tyrosine-protein kinase Src [EC:2.7.10.2]
    K17541 SCYL2; SCY1-like protein 2
    K08825 DYRK1; dual specificity tyrosine-phosphorylation-regulated kinase 1 [EC:2.7.12.1]
  Ubiquitin E3 ligases
    K04707 CBL; E3 ubiquitin-protein ligase CBL [EC:2.3.2.27]
    K22517 CBLB; E3 ubiquitin-protein ligase CBL-B [EC:2.3.2.27]
    K22518 CBLC; E3 ubiquitin-protein ligase CBL-C [EC:2.3.2.27]
    K15685 CBLL1; E3 ubiquitin-protein ligase Hakai [EC:2.3.2.27]
    K10591 NEDD4, RSP5; E3 ubiquitin-protein ligase NEDD4 [EC:2.3.2.26]
    K13305 NEDD4L; E3 ubiquitin-protein ligase NEDD4-like [EC:2.3.2.26]
    K05632 ITCH, AIP4; E3 ubiquitin-protein ligase Itchy [EC:2.3.2.26]
    K06643 MDM2; E3 ubiquitin-protein ligase Mdm2 [EC:2.3.2.27]
    K03175 TRAF6; TNF receptor-associated factor 6 [EC:2.3.2.27]
    K11981 RNF41, NRDP1; E3 ubiquitin-protein ligase NRDP1 [EC:2.3.2.27]
    K04678 SMURF; E3 ubiquitin ligase SMURF1/2 [EC:2.3.2.26]
    K05633 WWP1, AIP5; NEDD4-like E3 ubiquitin-protein ligase WWP1 [EC:2.3.2.26]
    K10637 MYLIP, MIR; E3 ubiquitin-protein ligase MYLIP [EC:2.3.2.27]
  Others
    K04559 HIP1; huntingtin interacting protein 1
    K20040 HIP1R, SLA2; huntingtin-interacting protein 1-related protein
    K06106 CTTN, EMS1; cortactin
    K08054 CANX; calnexin
    K11247 SH3GL; endophilin-A
    K11248 SH3GLB1; endophilin-B1
    K21269 SH3GLB2; endophilin-B2
    K15044 AGFG1; Arf-GAP domain and FG repeats-containing protein 1
    K20065 SGIP1; SH3-containing GRB2-like protein 3-interacting protein 1
    K20066 SH3BP4; SH3 domain-binding protein 4
    K20067 STON; stonin
    K20068 REPS; RalBP1-associated Eps domain-containing protein
    K20069 NECAP1_2; adaptin ear-binding coat-associated protein 1/2
    K20031 ZDHHC6; palmitoyltransferase ZDHHC6 [EC:2.3.1.225]
    K21437 ANKRD13; ankyrin repeat domain-containing protein 13
    K21953 SHKBP1; SH3KBP1-binding protein 1
    K22936 CNPY1_2; protein canopy 1/2
    K23532 WDFY2; WD repeat and FYVE domain-containing protein 2
    K23878 AAGAB; alpha- and gamma-adaptin-binding protein p34
    K24177 SERINC4; serine incorporator 4
    K25655 SERINC5; serine incorporator 5
    K24402 MXRA8; matrix remodeling-associated protein 8
    K24403 KIAA0319, AAVR; dyslexia-associated protein KIAA0319
    K25217 LMBR1; limb region 1 protein
    K12469 EHD2; EH domain-containing protein 2
    K25572 EHBP1; EH domain-binding protein 1
    K26150 UNC93B; MFS transporter, NAG-T family, unc-93 homolog B
    K26401 TOM1, TOM1L1_2; target of Myb membrane trafficking protein 1 and related proteins
    K15493 CALY; neuron-specific vesicular protein calcyon
    K27410 CCDC32; coiled-coil domain-containing protein 32
    K27870 TGOLN; trans-Golgi network integral membrane protein
    K27926 RFTN; raftlin
    K28033 MAL; myelin and lymphocyte protein
Lipid raft mediated endocytosis
  Caveolin-mediated endocytosis
    K06278 CAV1; caveolin 1
    K12958 CAV2; caveolin 2
    K12959 CAV3; caveolin 3
    K01528 DNM1_3; dynamin 1/3 [EC:3.6.5.5]
    K23484 DNM2; dynamin 2 [EC:3.6.5.5]
    K17065 DNM1L, DNM1; dynamin 1-like protein [EC:3.6.5.5]
    K05704 SRC; tyrosine-protein kinase Src [EC:2.7.10.2]
    K02677 PRKCA; classical protein kinase C alpha type [EC:2.7.11.13]
    K20045 ITSN; intersectin
    K20070 MLC1; membrane protein MLC1
    K19387 CAVIN1, PTRF; caveolae-associated protein 1
    K27813 CAVIN2, SDPR; caveolae-associated protein 2
    K27814 CAVIN3; caveolae-associated protein 3
    K27815 CAVIN4, MURC; caveolae-associated protein 4
  Flotillin-dependent endocytosis
    K07192 FLOT, floT; flotillin
    K05703 FYN; tyrosine-protein kinase Fyn [EC:2.7.10.2]
  GRAF1-dependent endocytosis
    K20071 ARHGAP26, GRAF; Rho GTPase-activating protein 26
    K04393 CDC42; cell division control protein 42
    K07937 ARF1_2; ADP-ribosylation factor 1/2
  Arf6-dependent endocytosis
    K07941 ARF6; ADP-ribosylation factor 6
    K04392 RAC1; Ras-related C3 botulinum toxin substrate 1
  RhoA-dependent endocytosis
    K04513 RHOA; Ras homolog gene family, member A
    K01528 DNM1_3; dynamin 1/3 [EC:3.6.5.5]
    K23484 DNM2; dynamin 2 [EC:3.6.5.5]
    K17065 DNM1L, DNM1; dynamin 1-like protein [EC:3.6.5.5]
    K23533 LINGO, LRRN6; leucine-rich repeat and immunoglobulin-like domain-containing nogo receptor-interacting protein
Phagocytosis
  Fc receptors
    K06513 FCAR, CD89; CD89 antigen
    K06498 FCGR1A, CD64; high affinity immunoglobulin gamma Fc receptor I
    K06472 FCGR2A, CD32; low affinity immunoglobulin gamma Fc receptor II-a
    K12560 FCGR2B, CD32; low affinity immunoglobulin gamma Fc receptor II-b
    K16824 FCGR2C, CD32; low affinity immunoglobulin gamma Fc receptor II-c
    K06463 FCGR3, CD16; low affinity immunoglobulin gamma Fc receptor III
    K24019 FCGRT; IgG receptor FcRn large subunit p51
  Integrins (complement receptors)
    K04011 CR1, CD35; complement component (3b/4b) receptor 1
    K06461 ITGAM, CD11b; integrin alpha M
    K06487 ITGAV, CD51; integrin alpha V
    K05719 ITGB1, CD29; integrin beta 1
    K06464 ITGB2, CD18; integrin beta 2
    K06493 ITGB3, CD61; integrin beta 3
    K06588 ITGB5; integrin beta 5
  Opsonins
    K06856 IGH; immunoglobulin heavy chain
    K03990 C3; complement component 3
    K16857 THBS1; thrombospondin 1
    K04659 THBS2S; thrombospondin 2/3/4/5
    K10066 COLEC11; collectin sub-family member 11
    K10062 COLEC12; collectin sub-family member 12
    K03991 MBL; mannose-binding lectin
    K10067 SFTPA; pulmonary surfactant-associated protein A
    K10068 SFTPD, SFTP4; pulmonary surfactant-associated protein D
    K03986 C1QA; complement C1q subcomponent subunit A
    K03987 C1QB; complement C1q subcomponent subunit B
    K03988 C1QG; complement C1q subcomponent subunit C
    K01330 C1R; complement component 1, r subcomponent [EC:3.4.21.41]
    K01331 C1S; complement component 1, s subcomponent [EC:3.4.21.42]
    K23284 C1QL; C1q-related factor
  Toll-like receptors
    K10159 TLR2, CD282; toll-like receptor 2
    K10160 TLR4, CD284; toll-like receptor 4
    K10169 TLR6, CD286; toll-like receptor 6
  C-lectin receptors
    K06560 MRC, CD206, CD280; mannose receptor, C type
    K06563 CLEC4L_M, DC-SIGN, CD209, CD299; C-type lectin domain family 4 member L/M
    K10074 CLEC7A, DECTIN1, CD369; C-type lectin domain family 7 member A
  Scavenger receptors
    K06558 MSR1, CD204; macrophage scavenger receptor 1
    K13884 MARCO; macrophage receptor with collagenous structure
    K08763 OLR1; oxidised low-density lipoprotein receptor 1
    K13885 SCARB1; scavenger receptor class B, member 1
    K24318 SCARF1; scavenger receptor class F member 1
    K06259 CD36; CD36 antigen
  Coronins
    K13882 CORO1A; coronin-1A
  Others
    K10356 MYO1; myosin I
    K20732 GPNMB; transmembrane glycoprotein NMB
    K23285 GULP1, CED6; PTB domain-containing engulfment adapter protein 1
    K04596 ADGRB1, BAI1; adhesion G protein-coupled receptor B1
    K24068 MEGF10_11; multiple epidermal growth factor-like domains protein 10/11
    K28922 MORN2; MORN repeat-containing protein 2
    K28937 LRCH; Leucine-rich repeat and calponin homology domain-containing protein
Macropinocytosis
  Ras GTPases
    K02833 HRAS; GTPase HRas
    K07827 KRAS, KRAS2; GTPase KRas
    K07828 NRAS; GTPase NRas
    K04392 RAC1; Ras-related C3 botulinum toxin substrate 1
    K04393 CDC42; cell division control protein 42
  Kinases
    K05704 SRC; tyrosine-protein kinase Src [EC:2.7.10.2]
    K00914 PIK3C3, VPS34; phosphatidylinositol 3-kinase [EC:2.7.1.137]
    K00921 PIKFYVE, FAB1; 1-phosphatidylinositol-3-phosphate 5-kinase [EC:2.7.1.150]
    K04409 PAK1; p21-activated kinase 1 [EC:2.7.11.1]
  Phospholipase C
    K05858 PLCB; phosphatidylinositol phospholipase C, beta [EC:3.1.4.11]
    K01116 PLCG1; phosphatidylinositol phospholipase C, gamma-1 [EC:3.1.4.11]
    K05859 PLCG2; phosphatidylinositol phospholipase C, gamma-2 [EC:3.1.4.11]
    K05857 PLCD; phosphatidylinositol phospholipase C, delta [EC:3.1.4.11]
    K05860 PLCE; phosphatidylinositol phospholipase C, epsilon [EC:3.1.4.11]
    K19006 PLCH; phosphatidylinositol phospholipase C, eta [EC:3.1.4.11]
  Sorting nexins
    K17917 SNX1_2, VPS5; sorting nexin-1/2
    K17920 SNX5_6_32; sorting nexin-5/6/32
    K17923 SNX9_18_33; sorting nexin-9/18/33
  Others
    K13744 ARHGEF26, SGEF; Rho guanine nucleotide exchange factor 26
    K04496 CTBP; C-terminal binding protein [EC:1.1.1.428]
    K20072 SWAP70; switch-associated protein 70
Bin/Amphiphysin/Rvs (BAR) family proteins
  N-BAR proteins
    K12562 AMPH; amphiphysin
    K20119 BIN2; bridging integrator 2
    K20120 BIN3; bridging integrator 3
    K11247 SH3GL; endophilin-A
    K11248 SH3GLB1; endophilin-B1
  F-BAR proteins
    K07196 TRIP10, CIP4; thyroid hormone receptor interactor 10
    K20121 FNBP1; formin-binding protein 1
    K20042 FCHO; F-BAR domain only protein
    K07526 SRGAP; SLIT-ROBO Rho GTPase activating protein
    K20122 ARHGAP4; Rho GTPase-activating protein 4
    K20123 PACSIN; protein kinase C and casein kinase substrate in neurons protein
    K12804 PSTPIP1; proline-serine-threonine phosphatase interacting protein 1
    K20124 PSTPIP2; proline-serine-threonine phosphatase interacting protein 2
    K20125 FCHSD; F-BAR and double SH3 domains protein
    K08889 FER, TYK3; tyrosine-protein kinase Fer [EC:2.7.10.2]
    K07527 FES, FPS; tyrosine-protein kinase Fes/Fps [EC:2.7.10.2]
    K20126 NOSTRIN; nostrin
    K18618 GAS7; growth arrest-specific protein 7
    K20643 RGD1; Rho GTPase-activating protein RGD1
  I-BAR proteins
    K05627 BAIAP2, IRSP53; BAI1-associated protein 2
    K20127 BAIAP2L1, IRTKS; BAI1-associated protein 2-like protein 1
    K23645 BAIAP2L2; BAI1-associated protein 2-like protein 2
    K20128 MTSS1; metastasis suppressor protein 1
Rab GTPases and associated proteins
  Rab GTPases
    K07887 RAB5A; Ras-related protein Rab-5A
    K07888 RAB5B; Ras-related protein Rab-5B
    K07889 RAB5C; Ras-related protein Rab-5C
  Rab associated proteins
    K20129 ANKFY1; rabankyrin-5
    K12480 RABEP1; Rab GTPase-binding effector protein 1
    K20130 RABEP2; Rab GTPase-binding effector protein 2
    K20131 RABGEF1; Rab5 GDP/GTP exchange factor
    K12478 EEA1; early endosome antigen 1
    K12481 RBSN, ZFYVE20; rabenosyn-5
    K01099 INPP5B_F; inositol polyphosphate 5-phosphatase INPP5B/F [EC:3.1.3.36]
    K03084 SHIP1, INPP5D; phosphatidylinositol-3,4,5-trisphosphate 5-phosphatase 1 [EC:3.1.3.86]
    K00922 PIK3CA_B_D; phosphatidylinositol-4,5-bisphosphate 3-kinase catalytic subunit alpha/beta/delta [EC:2.7.1.153]
    K21289 PIK3CG; phosphatidylinositol-4,5-bisphosphate 3-kinase catalytic subunit gamma [EC:2.7.1.153]
    K00914 PIK3C3, VPS34; phosphatidylinositol 3-kinase [EC:2.7.1.137]
    K02649 PIK3R1_2_3; phosphoinositide-3-kinase regulatory subunit alpha/beta/delta
    K08333 PIK3R4, VPS15; phosphoinositide-3-kinase, regulatory subunit 4 [EC:2.7.11.1]
    K21290 PIK3R5_6; phosphoinositide-3-kinase regulatory subunit 5/6
    K12479 VPS45; vacuolar protein sorting-associated protein 45
    K08733 APPL1, DIP13A; DCC-interacting protein 13 alpha
    K20132 APPL2, DIP13B; DCC-interacting protein 13 beta
    K20133 USP6NL; USP6 N-terminal-like protein
    K20134 TBC1D3; TBC1 domain family member 3
    K04533 HD; huntingtin
    K20135 F8A; factor VIII intron 22 protein
    K04166 AGTR1; angiotensin II receptor type 1
    K20027 ZDHHC1_11; palmitoyltransferase ZDHHC1/11 [EC:2.3.1.225]
    K17638 RIN1; Ras and Rab interactor 1
    K23687 RIN2_3; Ras and Rab interactor 2/3
    K27566 GAPVD1; GTPase-activating protein and VPS9 domain-containing protein 1
    K28828 NCKIPSD, SPIN90; NCK-interacting protein with SH3 domain
Arf GTPases and associated proteins
  Arf GTPases
    K07937 ARF1_2; ADP-ribosylation factor 1/2
    K07941 ARF6; ADP-ribosylation factor 6
  Arf associated proteins
    K12489 ACAP; Arf-GAP with coiled-coil, ANK repeat and PH domain-containing protein
    K18439 ARAP1; Arf-GAP with Rho-GAP domain, ANK repeat and PH domain-containing protein 1
    K18440 ARAP2; Arf-GAP with Rho-GAP domain, ANK repeat and PH domain-containing protein 2
    K12490 ARAP3; Arf-GAP with Rho-GAP domain, ANK repeat and PH domain-containing protein 3
    K12486 SMAP; stromal membrane-associated protein
    K05737 GIT1; G protein-coupled receptor kinase interactor 1
    K12487 GIT2; G protein-coupled receptor kinase interactor 2
    K12494 PSD; PH and SEC7 domain-containing protein
    K12495 IQSEC; IQ motif and SEC7 domain-containing protein
    K18441 CYTH; cytohesin
    K21841 TBC1D24; TBC1 domain family member 24
    K23538 ELMOD; ELMO domain-containing protein
Others
  Fucosyltransferase
    K00718 FUT1_2; galactoside 2-L-fucosyltransferase 1/2 [EC:2.4.1.69]
  EFR3-PI4KIII alpha complex and associated proteins
    K00888 PI4KA; phosphatidylinositol 4-kinase A [EC:2.7.1.67]
    K21842 EFR3; protein EFR3
    K21843 TTC7; tetratricopeptide repeat protein 7
    K21844 FAM126; protein FAM126
    K21845 YPP1; cargo-transport protein YPP1
    K21846 TMEM150; transmembrane protein 150
  Insulin-like growth factor-binding proteins
    K23578 IGFBP1; insulin-like growth factor-binding protein 1
    K23575 IGFBP2; insulin-like growth factor-binding protein 2
